Hoxa11os (MGI:MGI:107208)
Organism: Mus musculus
Type: Gene Ontology causal activity model

Annotated activities:
- Hoxa11os acts causally upstream of or within regulation of transcription by RNA polymerase II [mutant phenotype: PMID 27706137]